MGC155143 protein (gene MGC155143, UniProt A5D7M1, BMDBP01689)

Organism: Bos taurus
Type: enzyme
General function: Involved in nucleic acid binding

Associated metabolites
trans-Aconitic acid; Zinc